Lipopolysaccharide Biosynthesis / Recycling in Escherichia coli 'BL21-Gold(DE3)pLysS AG'
Subsystem of iECBD_1354, a genome-scale metabolic model of Escherichia coli 'BL21-Gold(DE3)pLysS AG'. It holds 56 reactions and 43 genes.

1. Core oligosaccharide lipid A transport via ABC system (periplasm)
   ATP [cytosol] + Core oligosaccharide lipid A [cytosol] + H2O [cytosol] -> ADP [cytosol] + Core oligosaccharide lipid A [periplasm] + H+ [cytosol] + Phosphate [cytosol]
   Genes: ECBD_2681

2. Lipid A core kinase (periplasm)
   Core oligosaccharide lipid A + Undecaprenyl diphosphate -> Core oligosaccharide lipid A diphosphate + Undecaprenyl phosphate  (periplasm)
   Genes: ECBD_1483

3. Core oligosaccharide lipid A diphosphate transport via ABC system (periplasm to extracellular)
   ATP [cytosol] + Core oligosaccharide lipid A diphosphate [periplasm] + H2O [cytosol] -> ADP [cytosol] + Core oligosaccharide lipid A diphosphate [extracellular space] + H+ [cytosol] + Phosphate [cytosol]
   Genes: ECBD_0542 and ECBD_0541 and ECBD_0543 and ECBD_3775 and ECBD_3774

4. Undecaprenyl phosphate transport (cytoplasm to periplasm)
   Undecaprenyl phosphate [periplasm] -> Undecaprenyl phosphate [cytosol]

5. Undecaprenyl phosphate-L-Ara4FN transferase
   Undecaprenyl phosphate + Uridine 5''-diphospho-{beta}-4-deoxy-4-formamido-L-arabinose -> Undecaprenyl phosphate-4-amino-4-formyl-L-arabinose + UDP  (cytosol)
   Genes: ECBD_1405

6. Undecaprenyl phosphate-L-Ara4FN formylase
   H2O + Undecaprenyl phosphate-4-amino-4-formyl-L-arabinose -> Formate + Undecaprenyl phosphate-4-amino-4-deoxy-L-arabinose  (cytosol)
   Genes: ECBD_1403

7. Transport (cytoplasm to periplasm)
   Undecaprenyl phosphate-4-amino-4-deoxy-L-arabinose [cytosol] -> Undecaprenyl phosphate-4-amino-4-deoxy-L-arabinose [periplasm]
   Genes: ECBD_1401 and ECBD_1400

8. 4-amino-4-deoxy-L-arabinotransferase (LPS lipid A modification, periplasmic face of membrane))
   Core oligosaccharide lipid A + Undecaprenyl phosphate-4-amino-4-deoxy-L-arabinose -> 4-Amino-4-deoxy-L-arabinose modified core oligosaccharide lipid A + Undecaprenyl phosphate  (periplasm)
   Genes: ECBD_1402

9. Arabinose modified core oligosaccharide lipid A transport via ABC system (periplasm to extracellular)
   4-Amino-4-deoxy-L-arabinose modified core oligosaccharide lipid A [periplasm] + ATP [cytosol] + H2O [cytosol] -> 4-Amino-4-deoxy-L-arabinose modified core oligosaccharide lipid A [extracellular space] + ADP [cytosol] + H+ [cytosol] + Phosphate [cytosol]
   Genes: ECBD_0542 and ECBD_0541 and ECBD_0543 and ECBD_3775 and ECBD_3774

10. Core oligosaccharide lipid A transport via ABC system (periplasm to extracellular)
   ATP [cytosol] + Core oligosaccharide lipid A [periplasm] + H2O [cytosol] -> ADP [cytosol] + Core oligosaccharide lipid A [extracellular space] + H+ [cytosol] + Phosphate [cytosol]
   Genes: ECBD_0542 and ECBD_0541 and ECBD_0543 and ECBD_3775 and ECBD_3774

11. Core oligosaccharide lipid A:hexadecanoate transferase (n-C16:0) (extracellular membrane)
   Core oligosaccharide lipid A + H+ + Hexadecanoate (n-C16:0) -> H2O + Hepta-acylated core oligosaccharide lipid A (E. coli)  (extracellular space)
   Genes: ECBD_3028

12. Enterobacterial common antigen (x4) core oligosaccharide lipid A transport via ABC system (periplasm to extracellular)
   ATP [cytosol] + (enterobacterial common antigen)x4 core oligosaccharide lipid A [periplasm] + H2O [cytosol] -> ADP [cytosol] + (enterobacterial common antigen)x4 core oligosaccharide lipid A [extracellular space] + H+ [cytosol] + Phosphate [cytosol]
   Genes: ECBD_0542 and ECBD_0541 and ECBD_0543 and ECBD_3775 and ECBD_3774

13. Enterobacterial common antigen transferase (flippase, cytoplasm to periplasm)
   Undecaprenyl-diphospho N-acetylglucosamine-N-acetylmannosaminuronate-N-acetamido-4,6-dideoxy-D-galactose [cytosol] -> Undecaprenyl-diphospho N-acetylglucosamine-N-acetylmannosaminuronate-N-acetamido-4,6-dideoxy-D-galactose [periplasm]
   Genes: ECBD_4247

14. Enterobacterial common antigen polymerase (periplasm)
   2 Undecaprenyl-diphospho N-acetylglucosamine-N-acetylmannosaminuronate-N-acetamido-4,6-dideoxy-D-galactose -> (enterobacterial common antigen)x2 undecaprenyl-diphosphate + H+ + Undecaprenyl diphosphate  (periplasm)
   Genes: ECBD_4245 and ECBD_4254

15. Enterobacterial common antigen polymerase (periplasm)
   (enterobacterial common antigen)x2 undecaprenyl-diphosphate + Undecaprenyl-diphospho N-acetylglucosamine-N-acetylmannosaminuronate-N-acetamido-4,6-dideoxy-D-galactose -> (enterobacterial common antigen)x3 undecaprenyl-diphosphate + H+ + Undecaprenyl diphosphate  (periplasm)
   Genes: ECBD_4245 and ECBD_4254

16. Enterobacterial common antigen polymerase (periplasm)
   (enterobacterial common antigen)x3 undecaprenyl-diphosphate + Undecaprenyl-diphospho N-acetylglucosamine-N-acetylmannosaminuronate-N-acetamido-4,6-dideoxy-D-galactose -> (enterobacterial common antigen)x4 undecaprenyl-diphosphate + H+ + Undecaprenyl diphosphate  (periplasm)
   Genes: ECBD_4245 and ECBD_4254

17. Glucosyltransferase I (LPS core synthesis)
   Inner core oligosaccharide lipid A (E coli) + UDPglucose -> Glucosyl-inner core oligosaccharide lipid A + H+ + UDP  (cytosol)
   Genes: ECBD_0095

18. KDO(2)-lipid IV A transport via ABC system (periplasm to extracellular)
   ATP [cytosol] + H2O [cytosol] + KDO(2)-lipid IV(A) [periplasm] -> ADP [cytosol] + H+ [cytosol] + KDO(2)-lipid IV(A) [extracellular space] + Phosphate [cytosol]
   Genes: ECBD_0542 and ECBD_0541 and ECBD_0543 and ECBD_3775 and ECBD_3774

19. 3-deoxy -D-manno-octulosonic -acid 8-phosphate synthase, EC 2.5.1.55
   D-Arabinose 5-phosphate + H2O + Phosphoenolpyruvate -> 3-Deoxy-D-manno-octulosonate 8-phosphate + Phosphate  (cytosol)
   Genes: ECBD_2406

20. 3-deoxy-manno-octulosonate-8-phosphatase, EC 3.1.3.45
   H2O + 3-Deoxy-D-manno-octulosonate 8-phosphate -> 3-Deoxy-D-manno-2-octulosonate + Phosphate  (cytosol)
   Genes: ECBD_0544

21. 3-deoxy-manno-octulosonate cytidylyltransferase, EC 2.7.7.38
   CTP + 3-Deoxy-D-manno-2-octulosonate -> CMP-3-deoxy-D-manno-octulosonate + Diphosphate  (cytosol)
   Genes: ECBD_2677

22. 3-deoxy-D-manno-octulosonic acid transferase, EC 2.4.99.12
   CMP-3-deoxy-D-manno-octulosonate + 2,3,2'3'-Tetrakis(beta-hydroxymyristoyl)-D-glucosaminyl-1,6-beta-D-glucosamine 1,4'-bisphosphate -> CMP + H+ + KDO-lipid IV(A)  (cytosol)
   Genes: ECBD_0093

23. 3-deoxy-D-manno-octulosonic acid transferase, EC 2.4.99.13
   CMP-3-deoxy-D-manno-octulosonate + KDO-lipid IV(A) -> CMP + H+ + KDO(2)-lipid IV(A)  (cytosol)
   Genes: ECBD_0093

24. Endotoxin Synthesis (lauroyl transferase), EC 2.3.1.241
   Dodecanoyl-ACP (n-C12:0ACP) + KDO(2)-lipid IV(A) -> Acyl carrier protein + KDO(2)-lipid IV(A) with laurate  (cytosol)
   Genes: ECBD_2546

25. UDP-N-acetylglucosamine acyltransferase, EC 2.3.1.129
   (R)-3-Hydroxytetradecanoyl-[acyl-carrier protein] + UDP-N-acetyl-D-glucosamine <-> Acyl carrier protein + UDP-3-O-(3-hydroxytetradecanoyl)-N-acetylglucosamine  (cytosol)
   Genes: ECBD_2507 and ECBD_3438

26. UDP-3-O-acetylglucosamine deacetylase, EC 3.5.1.108
   H2O + UDP-3-O-(3-hydroxytetradecanoyl)-N-acetylglucosamine -> Acetate + UDP-3-O-(3-hydroxytetradecanoyl)-D-glucosamine  (cytosol)
   Genes: ECBD_3521

27. UDP-3-O-(3-hydroxymyristoyl)glucosamine acyltransferase, EC 2.3.1.191
   (R)-3-Hydroxytetradecanoyl-[acyl-carrier protein] + UDP-3-O-(3-hydroxytetradecanoyl)-D-glucosamine -> Acyl carrier protein + H+ + UDP-2,3-bis(3-hydroxytetradecanoyl)glucosamine  (cytosol)
   Genes: ECBD_3440

28. Lipid A disaccaride synthase, EC 2.4.1.182
   2,3-Bis(3-hydroxytetradecanoyl)-beta-D-glucosaminyl 1-phosphate + UDP-2,3-bis(3-hydroxytetradecanoyl)glucosamine -> H+ + Lipid A Disaccharide + UDP  (cytosol)
   Genes: ECBD_3437

29. Tetraacyldisaccharide 4'kinase, EC 2.7.1.130
   ATP + Lipid A Disaccharide -> ADP + H+ + 2,3,2'3'-Tetrakis(beta-hydroxymyristoyl)-D-glucosaminyl-1,6-beta-D-glucosamine 1,4'-bisphosphate  (cytosol)
   Genes: ECBD_2680

30. UDP-sugar hydrolase, EC 3.6.1.54
   H2O + UDP-2,3-bis(3-hydroxytetradecanoyl)glucosamine -> 2 H+ + 2,3-Bis(3-hydroxytetradecanoyl)-beta-D-glucosaminyl 1-phosphate + UMP  (cytosol)
   Genes: ECBD_3134

31. Endotoxin Synthesis (myristoyl transferase), EC 2.3.1.243
   KDO(2)-lipid IV(A) with laurate + Myristoyl-ACP (n-C14:0ACP) -> Acyl carrier protein + KDO(2)-lipid (A)  (cytosol)
   Genes: ECBD_1783

32. Heptosyltransferase I (LPS core synthesis), EC 2.4
   ADP-L-glycero-D-manno-heptose + KDO(2)-lipid (A) -> ADP + H+ + Heptosyl-kdo2-lipidA  (cytosol)
   Genes: ECBD_0105

33. Heptosyltransferase II (LPS core synthesis), EC 2
   ADP-L-glycero-D-manno-heptose + Heptosyl-kdo2-lipidA -> ADP + H+ + Heptosyl-heptosyl-kdo2-lipidA  (cytosol)
   Genes: ECBD_0106

34. LPS heptose kinase I (LPS core synthesis)
   ATP + Heptosyl-heptosyl-kdo2-lipidA -> ADP + H+ + Phospho-heptosyl-heptosyl-kdo2-lipidA  (cytosol)
   Genes: ECBD_0096

35. Heptosyltransferase III (LPS core synthesis)
   ADP-L-glycero-D-manno-heptose + Phospho-heptosyl-heptosyl-kdo2-lipidA -> ADP + H+ + Heptosyl-phospho-heptosyl-heptosyl-kdo2-lipidA  (cytosol)
   Genes: ECBD_0094

36. Lipid A transport via ABC system (periplasm)
   ATP [cytosol] + H2O [cytosol] + KDO(2)-lipid (A) [cytosol] -> ADP [cytosol] + H+ [cytosol] + KDO(2)-lipid (A) [periplasm] + Phosphate [cytosol]
   Genes: ECBD_2681

37. Lipid A transport via ABC system (periplasm to extracellular)
   ATP [cytosol] + H2O [cytosol] + KDO(2)-lipid (A) [periplasm] -> ADP [cytosol] + H+ [cytosol] + KDO(2)-lipid (A) [extracellular space] + Phosphate [cytosol]
   Genes: ECBD_0542 and ECBD_0541 and ECBD_0543 and ECBD_3775 and ECBD_3774

38. Lipid A:hexadecanoate transferase (n-C16:0) (extracellular membrane)
   H+ + Hexadecanoate (n-C16:0) + KDO(2)-lipid (A) -> H2O + Hepta-acylated KDO(2)-lipid (A)  (extracellular space)
   Genes: ECBD_3028

39. Phosphoethanolamine transferase (c-C16:1)
   KDO(2)-lipid (A) + Phosphatidylethanolamine (dihexadec-9enoyl, n-C16:1) -> 1,2-Diacyl-sn-glycerol (dihexadec-9-enoyl, n-C16:1) + Phosphoethanolamine KDO(2)-lipid (A)  (periplasm)
   Genes: ECBD_0191

40. Phosphoethanolamine lipid A transport via ABC system (periplasm to extracellular)
   ATP [cytosol] + Phosphoethanolamine KDO(2)-lipid (A) [periplasm] + H2O [cytosol] -> ADP [cytosol] + Phosphoethanolamine KDO(2)-lipid (A) [extracellular space] + H+ [cytosol] + Phosphate [cytosol]
   Genes: ECBD_0542 and ECBD_0541 and ECBD_0543 and ECBD_3775 and ECBD_3774

41. Phosphoethanolamine transferase (c-C16:1)
   KDO(2)-lipid (A) + Phosphatidylethanolamine (dioctadec-11-enoyl, n-C18:1) -> 1,2-Diacyl-sn-glycerol (dioctadec-11-enoyl, n-C18:1) + Phosphoethanolamine KDO(2)-lipid (A)  (periplasm)
   Genes: ECBD_0191

42. Endotoxin Synthesis (palmitoleoyl ACP)
   Cis-hexadec-9-enoyl-[acyl-carrier protein] (n-C16:1) + KDO(2)-lipid IV(A) -> Acyl carrier protein + KDO(2)-lipid IV(A) with palmitoleoyl  (cytosol)
   Genes: ECBD_1294

43. Endotoxin Synthesis (myristoyl transferase)
   KDO(2)-lipid IV(A) with palmitoleoyl + Myristoyl-ACP (n-C14:0ACP) -> Acyl carrier protein + Cold adapted KDO(2)-lipid (A)  (cytosol)
   Genes: ECBD_1783

44. Lipid (cold) A transport via ABC system (periplasm)
   ATP [cytosol] + H2O [cytosol] + Cold adapted KDO(2)-lipid (A) [cytosol] -> ADP [cytosol] + H+ [cytosol] + Cold adapted KDO(2)-lipid (A) [periplasm] + Phosphate [cytosol]
   Genes: ECBD_2681

45. Cold lipid A transport via ABC system (periplasm to extracellular)
   ATP [cytosol] + H2O [cytosol] + Cold adapted KDO(2)-lipid (A) [periplasm] -> ADP [cytosol] + H+ [cytosol] + Cold adapted KDO(2)-lipid (A) [extracellular space] + Phosphate [cytosol]
   Genes: ECBD_0542 and ECBD_0541 and ECBD_0543 and ECBD_3775 and ECBD_3774

46. O16 antigen (x4) core oligosaccharide lipid A transport via ABC system (periplasm to extracellular)
   ATP [cytosol] + H2O [cytosol] + (O16 antigen)x4 core oligosaccharide lipid A [periplasm] -> ADP [cytosol] + H+ [cytosol] + (O16 antigen)x4 core oligosaccharide lipid A [extracellular space] + Phosphate [cytosol]
   Genes: ECBD_0542 and ECBD_0541 and ECBD_0543 and ECBD_3775 and ECBD_3774

47. Rhamanosyl-N-acetylglucosamyl-undecaprenyl diphosphate O-acetyltransferase (LPS O16 antigen biosynthesis)
   Acetyl-CoA + Rhamanosyl-N-acetylglucosamyl-undecaprenyl diphosphate -> O-acetyl-rhamanosyl-N-acetylglucosamyl-undecaprenyl diphosphate + CoA  (cytosol)
   Genes: wbbJ

48. Glucosyltransferase II (LPS O16 antigen biosynthesis)
   Galactofuranosyl-glucosyl-O-acetyl-rhamanosyl-N-acetylglucosamyl-undecaprenyl diphosphate + UDPglucose -> H+ + O16 antigen undecaprenyl diphosphate + UDP  (cytosol)

49. Sedoheptulose 7-phosphate isomerase, EC 5.3.1.28
   Sedoheptulose 7-phosphate -> D-Glycero-D-manno-heptose 7-phosphate  (cytosol)
   Genes: ECBD_3400

50. D-glycero-D-manno-heptose 7-phosphate kinase
   ATP + D-Glycero-D-manno-heptose 7-phosphate -> ADP + D-Glycero-D-manno-heptose 1,7-bisphosphate + H+  (cytosol)
   Genes: ECBD_0689

51. D-glycero-D-manno-heptose 1,7-bisphosphate phosphatase
   D-Glycero-D-manno-heptose 1,7-bisphosphate + H2O -> D-Glycero-D-manno-heptose 1-phosphate + Phosphate  (cytosol)
   Genes: ECBD_3418

52. D-glycero-D-manno-hepose 1-phosphate adenyltransferase, EC 2.7.7.70
   ATP + D-Glycero-D-manno-heptose 1-phosphate + H+ -> ADP-D-glycero-D-manno-heptose + Diphosphate  (cytosol)
   Genes: ECBD_0689

53. ADP-D-glycero-D-manno-heptose epimerase, EC 5.1.3.20
   ADP-D-glycero-D-manno-heptose -> ADP-L-glycero-D-manno-heptose  (cytosol)
   Genes: ECBD_0107

54. UDP-glucuronate C-4'' decarboxylase, EC 1.1.1.305
   NAD+ + UDP-D-glucuronate -> CO2 + NADH + UDP-4-keto-pyranose  (cytosol)
   Genes: ECBD_1404

55. UDP-4''-ketopentose:UDP-4-amino-4-deoxy-L-arabinose aminotransferase, EC 2.6.1.87
   L-Glutamate + UDP-4-keto-pyranose <-> 2-Oxoglutarate + Uridine 5''-diphospho-{beta}-4-deoxy-4-amino-L-arabinose  (cytosol)
   Genes: ECBD_1406

56. UDP-L-Ara4N formyltransferase, EC 2.1.2.13
   10-Formyltetrahydrofolate + Uridine 5''-diphospho-{beta}-4-deoxy-4-amino-L-arabinose -> H+ + 5,6,7,8-Tetrahydrofolate + Uridine 5''-diphospho-{beta}-4-deoxy-4-formamido-L-arabinose  (cytosol)
   Genes: ECBD_1404

Genes: ECBD_0542, ECBD_0541, ECBD_0543, ECBD_3775, ECBD_3774, ECBD_0107, ECBD_1483, ECBD_2681, ECBD_4245, ECBD_4254, ECBD_4247, ECBD_2546, ECBD_1783, ECBD_1294, ECBD_0095, ECBD_0689, ECBD_3418, ECBD_0096, ECBD_0105, ECBD_0106, ECBD_0094, ECBD_2677, ECBD_0544, ECBD_2406, ECBD_1402, ECBD_3028, ECBD_3437, ECBD_0093, wbbJ, ECBD_0191, ECBD_3400, ECBD_2680, ECBD_3440, ECBD_2507, ECBD_3438, ECBD_1404, ECBD_1406, ECBD_3521, ECBD_1401, ECBD_1400, ECBD_1403, ECBD_1405, ECBD_3134